MNXR207244: reaction in the MetaNetX namespace

Reaction: hydrogencarbonate [side 1] + S-Glutathionyl-Ethacrynic-Acid [side 1] + glycoursodeoxycholate [side 2] = hydrogencarbonate [side 2] + S-Glutathionyl-Ethacrynic-Acid [side 2] + glycoursodeoxycholate [side 1]
Mass and charge balanced. Transport between compartments.
Compounds:
- hydrogencarbonate (MNXM1094693; chebi:17544), CHO3, charge -1, SMILES [H]OC(=O)[O-]
- S-Glutathionyl-Ethacrynic-Acid (MNXM1372797; vmhM:HC02201), C23H25Cl2N3O9S, charge -1, SMILES C=C(CC)C(=O)C1=C(Cl)C(Cl)=C(OCC(=O)SC[C@H](N=C([O-])CCC(N)C([O])=O)C(O)=NCC(=O)O)C=C1
- glycoursodeoxycholate (MNXM1560466; vmhM:HC02196), C26H43NO5, charge 0, SMILES C[C@H](CCC(O)=NCC(=O)O)[C@H]1CC[C@H]2C3[C@@H](O)C[C@@H]4C[C@H](O)CCC4(C)[C@H]3CCC12C

The same reaction in each source database:
- VMH r2183: Bicarbonate [cytosol] + glycoursodeoxycholate [extracellular] + S-Glutathionyl-Ethacrynic-Acid [cytosol] => Bicarbonate [extracellular] + glycoursodeoxycholate [cytosol] + S-Glutathionyl-Ethacrynic-Acid [extracellular]
